MNXR101166: Lysophospholipase L2 (2-acylglycerophosphotidate, n-C16:1)

Reaction: (9Z)-hexadecenoate (MNXM1107900) + sn-glycerol 3-phosphate (MNXM66) = 2-hexadec-9-enoyl-sn-glycerol 3-phosphate (MNXM5464) + H2O (WATER)
Not balanced or not checked.

The same reaction in each source database:
- BiGG LPLIPAL2A161 (Lysophospholipase L2 (2-acylglycerophosphotidate, n-C16:1)): Glycerol 3-phosphate + 2 H+ + Hexadecenoate (n-C16:1) = 2-hexadec-9-enoyl-sn-glycerol 3-phosphate + H2O H2O
